Organism: Homo sapiens
Source: PhosphoSitePlus regulatory sites

Modified sites with a known effect (3):
- Y819 phosphorylation: RMDSEDVyDDVETIP | function: molecular association, regulation | protein binding: ARL13B (induced) | note: regulates ciliary length | PMID 32201384
- Y828 phosphorylation: RMDSEDVyDDVETIP | function: molecular association, regulation | protein binding: ARL13B (induced) | note: regulates ciliary length | PMID 32201384
- K848 ubiquitylation: NGNNGYHkDHVYGIH | function: molecular association, regulation | process: cell motility, induced | protein binding: TSG101 (induced) | PMID 29760280

Protein: PROM1 (prominin 1)
Protein type: Cell surface; Membrane protein, integral; Membrane protein, multi-pass
UniProt: O43490
